Possible Homo sapiens genes, matched automatically to the figure's text: BRCA1, PTEN, ATM, BRCA2, RAD51

Caption: Four current models of PARP inhibitor-induced cancer cell killing. (A), classical explanation of PARP inhibitor cytotoxicity in HR-deficient cells (, ). As described in the text, endogenous DNA damage is thought to result in DNA single-strand breaks, which ordinarily would be repaired by base excision repair (BER). If PARP inhibitors prevent BER, then persistent single-strand breaks are thought to be converted to DNA double-strand breaks, which would be repaired by HR in HR-proficient cells but remain unrepaired in HR-deficient cells. (B) Model emphasizing trapping of inhibited PARP1 at sites of DNA damage. According to this model, PARP1 binds to damaged DNA, synthesizes polymer, and then is released from the DNA so that repair enzymes can bind (). Building on these observations, this model postulates that PARP inhibition results in failure of PARP1 to dissociate from sites of damage, leading to diminished access of other repair proteins, inhibited repair, and cell death. (C) Model emphasizing impaired recruitment of mutated BRCA1 in the presence of PARP inhibitors. As described by Li and Yu (), recruitment of BRCA1 to DNA double-strand breaks requires both rapid binding of the BRCA1 binding partner BARD1 to pADPr and subsequent binding of a BRCA1-containing complex to phosphorylated H2AX at the break. Mutations that impair recruitment of the BRCA1-containing complex to phosphorylated H2AX render BRCA1 localization to sites of damage more dependent on the BARD1-pADPr interaction and, therefore, more sensitive to PARP inhibitors. (D), model emphasizing the role of activated NHEJ in PARP inhibitor killing. When DNA double-strand breaks occur, HR preferentially repairs them. In HR-deficient cells, however, double-strand breaks are more frequently repaired by the error-prone NHEJ pathway, resulting in mutations, chromosomal rearrangements, and NHEJ-mediated cell death. PARP inhibitors accelerate this process by removing a brake on NHEJ (). (A,D) are modified from Patel et al. ().
Paper: The Elephant and the Blind Men: Making Sense of PARP Inhibitors in Homologous Recombination Deficient Tumor Cells. Silvana B. De Lorenzo, et al. Front Oncol. 2013;3:228. PMC3769628, F2
Pathway figure: Four current models of PARP inhibitor-induced cancer cell killing
